DTTP biosynthesis in Thermosipho africanus (strain TCF52B)

Class: Pyrimidine metabolism

Member: Flavin-dependent thymidylate synthase, gene thyX (THA_203), UniProt B7IF44, EC 2.1.1.148
  dUMP + (6R)-5,10-methylene-5,6,7,8-tetrahydrofolate + NADPH + H(+) = dTMP + (6S)-5,6,7,8-tetrahydrofolate + NADP(+) [RHEA:29043]
  Cofactors: FAD
  Function: Catalyzes the reductive methylation of 2'-deoxyuridine-5'-monophosphate (dUMP) to 2'-deoxythymidine-5'-monophosphate (dTMP) while utilizing 5,10-methylenetetrahydrofolate (mTHF) as the methyl donor, and NADPH and FADH(2) as the reductant.
  Evidence for the pathway: by sequence model
